Cell cycle compartment assocation between P. falciparum cell cycle perturbed transcriptomes

Organism: Plasmodium falciparum 3D7
Source: Malaria Parasite Metabolic Pathways (MPMP)

Roles in the map and the genes that fill them:
- PF3D7_0517700
- PF3D7_1367700: alanine--tRNA ligase
- PF3D7_0622800: leucine--tRNA ligase, putative
- PF3D7_0318200: DNA-directed RNA polymerase II subunit RPB1
- PF3D7_1103800: CCR4-NOT transcription complex subunit not1-g, putative
- PF3D7_1356900: protein kinase 5
- PF3D7_1362200: RuvB-like helicase 3
- PF3D7_1208600: mitochondrial import inner membrane translocase subunit TIM10, putative
- PF3D7_1448000: U3 small nucleolar RNA-associated protein 12, putative
- PF3D7_1367600: ribosome biogenesis protein MRT4, putative
- PF3D7_0802300: periodic tryptophan protein 2, putative
- PF3D7_0106400
- PF3D7_1332800: eukaryotic translation initiation factor 6, putative
- PF3D7_1026800: 40S ribosomal protein S2
- PF3D7_1441200: 60S ribosomal protein L1, putative
- PF3D7_1358100: sas10 domain-containing protein, putative
- PF3D7_0914300: met-10+ like protein, putative
- PF3D7_1338200: 60s ribosomal protein l6, putative
- PF3D7_1331800: 60S ribosomal protein L23, putative
- PF3D7_1407500: multifunctional methyltransferase subunit TRM112, putative
- PF3D7_1230900: serine/threonine protein kinase RIO1, putative
- PF3D7_0925200: ribosomal RNA-processing protein 8, putative
- PF3D7_1013100: U3 small nucleolar RNA-associated protein 13, putative
- PF3D7_0522800: pre-mRNA-splicing factor BUD31, putative
- PF3D7_1027800: 60S ribosomal protein L3
- PF3D7_1468700
- PF3D7_0516200
- PF3D7_0307200: 60S ribosomal protein L7, putative
- PF3D7_0315100
- PF3D7_0933200: calcyclin binding protein, putative
- PF3D7_1323100: 60S ribosomal protein L6, putative
- PF3D7_0821700: 60S ribosomal protein L22, putative
- PF3D7_1460100: FYVE and coiled-coil domain-containing protein
- PF3D7_1424400: 60S ribosomal protein L7-3, putative
- PF3D7_0517000: 60S ribosomal protein L12, putative
- PF3D7_1242700
- PF3D7_1104000: phenylalanine--tRNA ligase beta subunit
- PF3D7_0102900
- PF3D7_1212700: eukaryotic translation initiation factor 3 subunit A, putative
- PF3D7_0722600: U3 small nucleolar RNA-associated protein 7, putative
- PF3D7_1442300: tRNA import protein tRIP
- PF3D7_1460700: 60S ribosomal protein L27
- PF3D7_0720100: pre-rRNA-processing protein ESF2, putative
- PF3D7_0803100: U3 small nucleolar RNA-associated protein 14, putative
- PF3D7_0109500
- PF3D7_0415500: nuclear cap-binding protein subunit 2, putative
- PF3D7_1342700
- PF3D7_1342000: 40S ribosomal protein S6
- PF3D7_0813900: 40S ribosomal protein S16, putative
- PF3D7_0317600: 40S ribosomal protein S11, putative
- PF3D7_0519400: 40S ribosomal protein S24
- PF3D7_0719700: 40S ribosomal protein S10, putative
- PF3D7_1329100: myosin F
- PF3D7_1468100: MORC family protein
- PF3D7_1464700: ATP synthase (C/AC39) subunit, putative
- PF3D7_1126200: 40S ribosomal protein S18, putative
- PF3D7_1213800: prolyl-tRNA synthetase proline--tRNA ligase
- PF3D7_0511700: EKC/KEOPS complex subunit CGI121
- PF3D7_0306900: 40S ribosomal protein S23, putative
- PF3D7_0320800: ATP-dependent RNA helicase DDX6
- PF3D7_0611700: 60S ribosomal protein L39
- PF3D7_0705700: 40S ribosomal protein S29, putative
- PF3D7_0520000
- PF3D7_1037300: ADP, ATP carrier protein 1, aac1
- PF3D7_1220100: pre-mRNA-processing factor 17, putative
- PF3D7_1418000: ubiquitin fusion degradation protein UFD1, putative
- PF3D7_0309600: 60S acidic ribosomal protein P2
- PF3D7_0607000: translation initiation factor IF-2, putative
- PF3D7_1356800: serine/threonine protein kinase ark3, putative
- PF3D7_0934500: V-type proton ATPase subunit E, putative
- PF3D7_0626800: pyruvate kinase
- PF3D7_0517400: FACT complex subunit SPT16, putative
- PF3D7_0605800
- PF3D7_1008900: adenylate kinase
- PF3D7_1319700: protein phosphatase PP2A regulatory subunit A, putative
- PF3D7_1114700: cyclin-dependent-like kinase clk3
- PF3D7_0603200: mitochondrial chaperone BCS1, putative
- PF3D7_0204900: 2-methoxy-6-polyprenyl-1,4-benzoquinol methylase, mitochondrial, putative
- PF3D7_1461300: 40S ribosomal protein S28e, putative
- PF3D7_1015100: cwc16 domain-containing protein, putative
- PF3D7_0619400: cell division cycle protein 48 homologue, putative
- PF3D7_0722100: protein pelota homolog, putative
- PF3D7_0414000
- PF3D7_0509900
- PF3D7_0507700: nuclear protein localization protein 4, putative
- PF3D7_1012700: NLI interacting factor-like phosphatase, putative
- PF3D7_0511000: translationally-controlled tumor protein homolog
- PF3D7_1367000: suppressor of kinetochore protein 1, putative
- PF3D7_1123800
- PF3D7_1303100: methyltransferase, putative
- PF3D7_0803400
- PF3D7_0811000: cullin-1, putative
- PF3D7_1368800: DNA repair endonuclease XPF, putative
- PF3D7_1462700: cytochrome c1, heme protein, mitochondrial, putative, CYTC1
- PF3D7_0719500: LEM3/CDC50 family protein, putative
- PF3D7_1144900: ras-related protein Rab-6
- PF3D7_1325600: mitochondrial fission 1 protein, putative
- PF3D7_1241600: S-adenosylmethionine mitochondrial carrier protein, SAMC
- PF3D7_0624500: anaphase-promoting complex subunit 11, putative
- PF3D7_0714000: histone H2B variant
- PF3D7_1415000: uracil-DNA glycosylase
- PF3D7_1304000: condensin complex subunit 2, putative, caph
- PF3D7_1434200: calmodulin
- PF3D7_1027700: centrin-3
- PF3D7_0320900
- PF3D7_1311500: 26S protease regulatory subunit 7, putative; 26S proteasome AAA-ATPase subunit RPT1, putative
- PF3D7_1129200: 26S proteasome regulatory subunit RPN7, putative
- PF3D7_1470900: proteasome subunit beta type-2, putative
- PF3D7_1248900: 26S protease regulatory subunit 8, putative
- PF3D7_1006600: phosducin-like protein, putative
- PF3D7_0718500
- PF3D7_1433500
- PF3D7_0904800: replication protein A1, small fragment
- PF3D7_0803700: tubulin gamma chain
- PF3D7_0915100: SUMO-conjugating enzyme UBC9
- PF3D7_1340100: exosome complex component RRP42, putative
- PF3D7_0524000
- PF3D7_0708400: heat shock protein 90
- PF3D7_1450900: acetyl-CoA acetyltransferase, putative
- PF3D7_1114200: GTPase-activating protein, putative
- PF3D7_0815200: importin beta, putative
- PF3D7_1110200: pre-mRNA-processing factor 6, putative
- PF3D7_1201500: XPA binding protein 1, putative
- PF3D7_0932800: importin alpha re-exporter
- PF3D7_1234300
- PF3D7_0934100
- PF3D7_1017000: DNA polymerase delta catalytic subunit
- PF3D7_1251300: thymidylate kinase
- PF3D7_1347100: DNA topoisomerase 3
- PF3D7_0219600: replication factor c subunit 1
- PF3D7_1111100
- PF3D7_1304100: DNA ligase I
- PF3D7_1241700: replication factor C subunit 4, putative
- PF3D7_1318400: structural maintenance of chromosomes protein 2
- PF3D7_1361900: proliferating cell nuclear antigen 1
- PF3D7_0630300: DNA polymerase epsilon catalytic subunit A, putative
- PF3D7_1414400: serine/threonine protein phosphatase PP1
- PF3D7_1211700: DNA replication licensing factor MCM5, putative
- PF3D7_0411900: DNA polymerase alpha
- PF3D7_0910900: DNA primase large subunit, putative
- PF3D7_1437200: ribonucleoside-diphosphate reductase large subunit, putative
- PF3D7_0603400: trophozoite exported protein 1
- PF3D7_0403700: pre-mRNA-splicing factor CLF1, putative
- PF3D7_1441400: FACT complex subunit SSRP1, putative
- PF3D7_0812400: karyopherin alpha
- PF3D7_0312300
- PF3D7_1417800: DNA replication licensing factor MCM2
- PF3D7_0705300
- PF3D7_1355100: DNA replication licensing factor MCM6
- PF3D7_0705400: DNA replication licensing factor MCM7
- PF3D7_0527000: DNA replication licensing factor MCM3, putative
- PF3D7_1317100: DNA replication licensing factor MCM4
- PF3D7_1354200: phosphoinositide phosphatase sac1
- PF3D7_1008400: 26S protease regulatory subunit 4, putative
- PF3D7_1003300: N-terminal acetyltransferase A complex catalytic subunit ARD1, putative
- PF3D7_0814900: superoxide dismutase [Fe]
- PF3D7_1427800: exosome complex exonuclease RRP41, putative
- PF3D7_0528100
- PF3D7_1106700
- PF3D7_1433300: histone-binding protein rbbp7, putative,
- PF3D7_1020700: histone acetyltransferase, putative
- PF3D7_1343900: U4/U6 small nuclear ribonucleoprotein PRP4, putative
- PF3D7_0602500
- PF3D7_1143300: DNA-directed RNA polymerases I and III subunit RPAC1, putative
- PF3D7_0909800
- PF3D7_0212300

Category: Genetic Information Processing > Chromosome structure (Mitosis and Chromosome Separation)
